Reaction: UTP + DNA + H2O <-> Phosphate + UDP + DNA + DNA (SABIO-RK)

Micrococcus luteus: type I site-specific deoxyribonuclease (EC 3.1.21.3). Source: Kinetic Studies of DNA Cleavage Reactions Catalyzed by an ATP-Dependent Deoxyribonuclease on a 27-MHz Quartz-Crystal Microbalance (PMID 15709738).
  H2O + DNA + UTP => DNA + UDP + Phosphate + DNA; pH 7.9, 30 °C; Km(UTP) 0.00027 ± 2.2e-05 M, kcat 1700 ± 200 s^-1